isocupressic acid
Homo sapiens, Comparative Toxicogenomics Database, MeSH C110793

Isocupressic acid results in increased activity of protein:
- TRPA1 (PMID 23541125)

Effects on cell and tissue processes:
- isocupressic acid results in increased negative regulation of cell growth, in Cell Line, Tumor (PMID 31255282)
- isocupressic acid results in increased positive regulation of apoptotic process, in Cell Line, Tumor (PMID 31255282)
